MNXR149564: alpha-Pinene monooxygenase

Reaction: NADH (MNXM10) + (1S,5S)-alpha-pinene (MNXM1364659) + H(+) (MNXM1) + O2 (MNXM735438) = alpha-Pinene-oxide (MNXM2972) + NAD(+) (MNXM8) + H2O (WATER)
Mass and charge balanced.
Compounds:
- NADH (MNXM10; chebi:57945), C21H27N7O14P2, charge -2, SMILES NC(=O)C1=CN([C@@H]2O[C@H](COP(=O)([O-])OP(=O)([O-])OC[C@H]3O[C@@H](N4C=NC5=C4N=CN=C5N)[C@H](O)[C@@H]3O)[C@@H](O)[C@H]2O)C=CC1
- (1S,5S)-alpha-pinene (MNXM1364659; chebi:28660), C10H16, charge 0, SMILES CC1=CC[C@H]2C[C@@H]1C2(C)C
- H(+) (MNXM1; mnx:PROTON), H, charge 1, SMILES [H+]
- O2 (MNXM735438; chebi:15379), O2, charge 0, SMILES O=O
- alpha-Pinene-oxide (MNXM2972; keggC:C02759), C10H16O, charge 0, SMILES CC12OC1C[C@@H]1C[C@H]2C1(C)C
- NAD(+) (MNXM8; chebi:57540), C21H26N7O14P2, charge -1, SMILES NC(=O)C1=CC=C[N+]([C@@H]2O[C@H](COP(=O)([O-])OP(=O)([O-])OC[C@H]3O[C@@H](N4C=NC5=C4N=CN=C5N)[C@H](O)[C@@H]3O)[C@@H](O)[C@H]2O)=C1
- H2O (WATER; mnx:WATER), H2O, charge 0, SMILES [H]O[H]
EC numbers: 1.14.13.-; 1.14.13.155 (alpha-pinene monooxygenase)

The same reaction in each source database:
- MetaCyc RXN-12972: (-)-alpha-pinene + NADH + H+ + dioxygen => alpha-pinene oxide + NAD+ + H2O
- Rhea 32891: (1S,5S)-alpha-pinene + NADH + O2 + H(+) = alpha-pinene oxide + NAD(+) + H2O
- ModelSEED rxn04269 (alpha-Pinene monooxygenase; R06406; alpha-pinene monooxygenase): NADH + O2 + H+ + alpha-Pinene = H2O + NAD + alpha-Pinene-oxide
- ModelSEED rxn15613 (alpha-Pinene monooxygenase; R06406; alpha-pinene monooxygenase): NADH + O2 + H+ + alpha-Pinene = H2O + NAD + alpha-Pinene-oxide
